Pyruvate fermentation to lactate in Mycoplasmoides genitalium (strain ATCC 33530 / DSM 19775 / NCTC 10195 / G37) (Mycoplasma genitalium)

Class: Fermentation

Sub-pathway: (S)-lactate from pyruvate
Step 1 of 1: L-lactate dehydrogenase, gene ldh (MG460), UniProt P47698, EC 1.1.1.27
  (S)-lactate + NAD(+) = pyruvate + NADH + H(+) [RHEA:23444]
  Location: Cytoplasm
  Evidence for the pathway: by sequence model
